Target: ECSIT
Organism: Homo sapiens
Identifier: Q9BQ95
Protein name: Evolutionarily conserved signaling intermediate in Toll pathway, mitochondrial

Regulation collected from pathway and interaction resources:
- TRAF6 (TNF receptor-associated factor 6) inhibits (majority of sources) or activates ECSIT [Cui2007, HPRD, InnateDB, KEGG, Macrophage, NetPath, SIGNOR, SPIKE, Wang; PMID 10465784, 25371197, 21525932]
- TRIM59 (Tripartite motif-containing protein 59) inhibits ECSIT [Lit-BM-17, SIGNOR; PMID 22588174]
- Signalling regulators without a cited paper, each activates ECSIT: HIPK1 [Wang]; IL1R1 [Cui2007, Wang]
- Signalling regulators without a cited paper, each acts on ECSIT: MAP3K1 [PhosphoPoint]
- Binding partners, no direction known: IMMT [HPRD, SPIKE; PMID 16169070, 17145710]; NDUFAF1 [HINT, InnateDB; PMID 24344204, 33961781, 17344420]; SETDB1 [HPRD, SPIKE; PMID 16169070, 17145710]; STRN4 [HPRD, SPIKE; PMID 16169070, 17145710]

Intercellular roles and location: intracellular
NetPath pathways: Interleukin-1 (IL-1)